WNT5A (Homo sapiens): relations recorded in Comparative Toxicogenomics Database
Gene-to-gene relations here were derived automatically, often by joining two papers through a shared chemical. They need not mean that one gene acts on the other.

WNT5A catalyses a step that precedes the step catalysed by CGA [PMID 20685861, 23071612]; CGB3 [PMID 19541795, 20685861]; CGB5 [PMID 19541795, 20685861]; CGB8 [PMID 19541795, 20685861]; LHB [PMID 20685861, 23071612].
WNT5A changes the state of ARRB2 [PMID 20685861, 25191754]; CARM1 [PMID 20360387, 20685861]; DISC1 [PMID 16293762, 20685861]; ESR1 [PMID 20360387, 20685861]; GLP1R [PMID 20685861, 25191754]; GRK2 [PMID 20685861, 25191754]; HRH2 [PMID 20685861]; INHBA [PMID 20074812, 20685861]; MARCKS; PDE4B [PMID 16293762, 20685861]; PRL [PMID 20074812, 20685861]; PTK2 [PMID 1313429, 1708307, 3919143, 7683662, 7750573, 8125934 and 36 more]; RAP1B [PMID 20685861, 21693435]; TFF1 [PMID 20360387, 20685861].
WNT5A controls expression of AQP5; KRT1 [PMID 24658506]; LORICRIN [PMID 24658506]; SOD2 [PMID 20685861].
WNT5A controls production of 3',5'-cyclic AMP [PMID 20685861].
WNT5A has its expression controlled by CASR [PMID 24658506]; ESR2 [PMID 19059307]; HOXA-AS2 [PMID 32048402]; MIR106B [PMID 32048402]; NOG [PMID 27188386]; PPARA [PMID 19710929]; TGFB1 [PMID 30165855].
WNT5A has its state changed by ADRA1A [PMID 20030735, 24658506]; ADRA1B [PMID 20030735, 24658506]; ADRA1D [PMID 20030735, 24658506]; ADRA2A [PMID 20030735, 24658506]; ADRA2B [PMID 20030735, 24658506]; ADRA2C [PMID 20030735, 24658506]; AGT [PMID 18331727, 24658506]; AKT1 [PMID 16094411, 24658506]; ATP2B1 [PMID 16452157, 24658506]; ATP2B4 [PMID 16452157, 24658506]; BDKRB1 [PMID 24658506]; BDKRB2 [PMID 15363968, 17571167, 18054572, 24658506]; C5 [PMID 19284563, 19346296, 24658506]; CASR [PMID 17041782, 19781536, 21562303, 24658506]; CAV3 [PMID 21294223, 24658506]; CCL11 [PMID 10984371, 24658506]; CCL13 [PMID 10984371, 24658506]; CCL2 [PMID 10984371, 16771778, 24658506]; CCL5 [PMID 10984371, 24658506]; CCL7 [PMID 10984371, 24658506]; CCR10 [PMID 12055238, 24658506]; CCR4 [PMID 12055238, 24658506]; CCR8 [PMID 12055238, 24658506]; CCR9 [PMID 12055238, 24658506]; CD28 [PMID 14607919, 24658506].
WNT5A has its state changed by CHRM1 [PMID 12456425, 24658506]; CHRNA7 [PMID 21051662, 21715663, 24658506]; CHRNB2 [PMID 21715663, 24658506]; CXCL10 [PMID 24658506, 25833952]; CXCL12 [PMID 10984371, 11872090, 24658506]; CXCL2 [PMID 24658506, 25833952]; CXCL5 [PMID 24658506, 25833952]; CXCL8 [PMID 10984371, 11298490, 15748943, 24658506]; CXCL9 [PMID 12517959, 24658506, 25833952]; CXCR1 [PMID 11298490, 12055238, 24658506]; CXCR2 [PMID 11298490, 24658506, 25833952]; CXCR3 [PMID 12055238, 12517959, 24658506, 25833952]; CXCR4 [PMID 12055238, 24658506]; CXCR5 [PMID 12055238, 24658506]; CYP2E1 [PMID 19028543, 24658506]; CYSLTR1 [PMID 8014876, 9934474, 10391245, 10462554, 10509933, 11093801 and 6 more]; CYSLTR2 [PMID 11093801, 24658506]; EDN1 [PMID 19429182, 24658506]; EGF [PMID 11527950, 24658506]; F2 [PMID 2125206, 22244921, 24658506]; F2RL1 [PMID 16793902, 17571167, 24658506]; F2RL3 [PMID 16702038, 24658506]; GPBAR1 [PMID 23022524, 24658506]; HCAR3 [PMID 19237584, 24658506]; HRH1 [PMID 2419744, 11238657, 19443731, 24658506, 32061592].
WNT5A has its state changed by HRH4 [PMID 11181941, 17507084, 24658506]; IFNG [PMID 23747339, 24658506, 26609140]; IL1B [PMID 23747339, 24658506]; ITPR1 [PMID 17241155, 24658506]; KCNN4 [PMID 14985237, 24658506]; KDR [PMID 24658506]; KNG1 [PMID 10535458, 15363968, 18054572, 24658506]; OR1D2 [PMID 21454470, 24658506]; P2RX3 [PMID 12694404, 24658506]; P2RX7 [PMID 24658506]; P2RY1 [PMID 12694404, 24658506]; P2RY2 [PMID 24658506]; P2RY4 [PMID 12694404, 24658506]; PAFAH1B1 [PMID 15001556, 24658506]; PDGFB [PMID 19576918, 24658506]; PKD1 [PMID 15001556, 24658506]; PKD2 [PMID 15001556, 24658506]; PLA2G1B [PMID 15528384, 24658506]; PON2 [PMID 16141008, 24658506]; PRKCE [PMID 16793902, 24658506]; PRKD1 [PMID 15471852, 24658506]; PTGDR2 [PMID 16256979, 24658506]; PTGIR [PMID 24658506]; PTH [PMID 16094769, 24658506]; RYR1 [PMID 16372898, 18719443, 19191329, 24658506].
WNT5A has its state changed by SCT [PMID 1220513, 24658506]; SPHK1 [PMID 24658506]; STIM1 [PMID 18439569, 24658506]; TGFA [PMID 9263032, 11527950, 24658506]; TGFB1 [PMID 15703175, 24658506]; TNF [PMID 18704935, 23747339, 24658506, 26609140]; TRPA1 [PMID 17314320, 17684094, 19507004, 24658506]; TRPC1 [PMID 24658506, 24953315]; TRPC6 [PMID 11535132, 14551041, 21562303, 24658506]; TRPM2 [PMID 22036725, 24658506]; TRPM7 [PMID 19515901, 24658506]; TRPV1 [PMID 11606325, 16597917, 17332266, 17508023, 19602228, 24658506]; TRPV2 [PMID 24658506]; TRPV4 [PMID 18355916, 24658506]; TRPV5 [PMID 23747339, 24658506]; TRPV6 [PMID 17292493, 19996302, 21146870, 24658506, 30170189]; VEGFA [PMID 14551041, 24658506, 30524369].
WNT5A is affected by (-)-epigallocatechin 3-gallate [PMID 22079256]; (-)-gambogic acid [PMID 33533530]; 1,4-benzoquinone [PMID 22960397]; 17beta-estradiol [PMID 19484750, 19619570, 20660070, 20823114, 30165855, 31119341 and 2 more]; 2,2',4,4',5,5'-hexachlorobiphenyl [PMID 22262711]; 2,3,7,8-tetrachlorodibenzodioxine [PMID 17586704, 19619570, 19933214, 20067830, 20106945, 21802500 and 4 more]; 2-palmitoylglycerol [PMID 37199045]; 3,3',4,4',5-pentachlorobiphenyl [PMID 22262711, 35618242]; 4,4'-sulfonyldiphenol [PMID 25912373]; 5-aza-2'-deoxycytidine [PMID 30125549]; 5-azacytidine [PMID 20823114]; 5-fluorouracil [PMID 31711903]; CHIR 99021 [PMID 31711903]; Ca ++ [PMID 24658506]; Copper [PMID 30911355, 31162603]; Glucose [PMID 29163160]; Glyphosate [PMID 31874349]; LY294002 [PMID 31601058]; Lactic Acid [PMID 30851411]; N(alpha)-methyl-L-tryptophan [PMID 31054353]; Nor-9-carboxy-delta9-THC [PMID 30521419]; Resveratrol [PMID 23557933, 25061499]; S-(1,2-dichlorovinyl)-L-cysteine [PMID 35811015]; U0126 [PMID 17320366]; acrolein [PMID 32699268].
WNT5A is affected by aflatoxin B1 [PMID 22100608, 27153756]; all-trans-retinoic acid [PMID 16604517, 21934132, 31711903]; alpha-pinene [PMID 32699268]; aristolochic acid A [PMID 33212167]; arsenite(3-) [PMID 19061910, 31646340]; azoxystrobin [PMID 33512557]; benzo[a]pyrene [PMID 20064835, 21802500, 27901495]; beta-naphthoflavone [PMID 32858204]; bisphenol A [PMID 16029874, 25181051, 27685785, 31601247, 34947998, 35817127]; bucladesine [PMID 20823114]; cadmium atom [PMID 31646340]; calcitriol [PMID 16002434]; cannabidiol [PMID 30096889]; casticin [PMID 27862857]; chelator [PMID 30911355, 31162603]; chromium(6+) [PMID 30690063]; cisplatin [PMID 27392435, 30871063]; cyclosporin A [PMID 20106945, 22147139, 27989131]; cyfluthrin [PMID 32028016]; cypermethrin [PMID 32028016]; deguelin [PMID 33512557]; dorsomorphin [PMID 27188386]; doxorubicin [PMID 25896364, 29803840]; folic acid [PMID 17320366]; fulvestrant [PMID 31601247, 31646340].
WNT5A is affected by gemcitabine [PMID 17039268]; homocysteine [PMID 17320366]; hydrogen peroxide [PMID 20044591]; hydroquinone [PMID 22960397]; iron dichloride [PMID 35984750]; isotretinoin [PMID 31711903]; lipopolysaccharide [PMID 32048402, 35811015]; loliolide [PMID 31601058]; medroxyprogesterone acetate [PMID 20685861, 20823114]; mercury dibromide [PMID 26272509, 27188386]; methotrexate [PMID 17320366]; methylarsonous acid [PMID 19061910, 20886546, 22108045]; methylmercury chloride [PMID 28001369]; mifepristone [PMID 17584828]; nickel sulfate [PMID 22714537]; ozone [PMID 32699268]; panobinostat [PMID 26272509, 27188386]; perfluorohexanesulfonic acid [PMID 22790973, 25812627]; perfluorooctane-1-sulfonic acid [PMID 25812627]; perfluorooctanoic acid [PMID 25812627]; phenobarbital [PMID 19159669]; phenylmercury acetate [PMID 26272509, 27188386]; phenytoin [PMID 31711903]; picoxystrobin [PMID 33512557]; pirinixic acid [PMID 19710929].
WNT5A is affected by potassium chromate [PMID 22079256, 22714537]; progesterone [PMID 20660070]; raloxifene hydrochloride [PMID 19059307]; rotenone [PMID 33512557]; silicon dioxide [PMID 23806026, 25351596, 27095093, 32721576]; sodium arsenite [PMID 12679051, 20886546, 34032870, 36209798]; sunitinib [PMID 31533062]; tamoxifen [PMID 19059307]; temozolomide [PMID 31758290]; tributylstannane [PMID 28011154]; trichostatin A [PMID 24935251, 26272509, 27188386]; troglitazone [PMID 19140230]; tunicamycin [PMID 29453283]; valproic acid [PMID 23179753, 24383497, 26272509, 27188386, 28001369]; volatile organic compound [PMID 32699268]; zoledronic acid [PMID 24714768].